1-Methylnicotinamide (cpd01866) in ModelSEED biochemistry

formula C7H9N2O, charge 1, mass 137.0; SMILES C[n+]1cccc(C(N)=O)c1; InChIKey LDHMAVIPBRSVRG-UHFFFAOYSA-O

Synonyms: 1-methyl nicotinamide; 1-methylnicotinamide cation; 3-(aminocarbonyl)-1-methylpyridinium; 3-carbamoyl-1-methylpyridin-1-ium; 3-carbamoyl-1-methylpyridinium; N(1)-Methylnicotinamide; N(1)-methylnicotinamide; N-1-methylnicotinamide

KEGG C02918; MetaCyc CPD-396; ChEBI 16797; BiGG 1mncam

Formed in:
- S-Adenosyl-L-methionine + Nicotinamide <=> S-Adenosyl-homocysteine + 1-Methylnicotinamide (rxn00939, EC 2.1.1.1)
Consumed in:
- 2 H2O + 2 O2 + 1-Methylnicotinamide => 2 H2O2 + N'-Methyl-2-pyridone-5-carboxamide + 1-Methyl-4-pyridone-3-carboximide (rxn02859, EC 1.2.3.1)
- H2O + O2 + 1-Methylnicotinamide => H2O2 + H+ + 1-Methyl-4-pyridone-3-carboximide (rxn11592, EC 1.2.3.1)
- H2O + O2 + 1-Methylnicotinamide => H2O2 + H+ + N'-Methyl-2-pyridone-5-carboxamide (rxn11917, EC 1.2.3.1)